pirinixil
organism not stated, Comparative Toxicogenomics Database, MeSH C016908

Effects on cell and tissue processes:
- pirinixil inhibits the reaction [[Fatty Acids, Unsaturated co-treated with Choline deficiency] results in increased membrane lipid catabolic process] (PMID 3554467)
- pirinixil inhibits the reaction [[Methapyrilene co-treated with Choline deficiency] results in increased membrane lipid catabolic process] (PMID 3554467)
